Left side:
- Pb(2+) [lead(2+)] (inside): CHEBI:49807; formula Pb, charge 2; SMILES [Pb+2]
- ATP [ATP(4−)]: CHEBI:30616; formula C10H12N5O13P3, charge -4; SMILES Nc1ncnc2c1ncn2[C@@H]1O[C@H](COP(=O)([O-])OP(=O)([O-])OP(=O)([O-])[O-])[C@@H](O)[C@H]1O
- H2O [water]: CHEBI:15377; formula H2O, charge 0; SMILES O
Right side:
- Pb(2+) [lead(2+)] (outside): CHEBI:49807; formula Pb, charge 2; SMILES [Pb+2]
- ADP [ADP(3−)]: CHEBI:456216; formula C10H12N5O10P2, charge -3; SMILES Nc1ncnc2c1ncn2[C@@H]1O[C@H](COP(=O)([O-])OP(=O)([O-])[O-])[C@@H](O)[C@H]1O
- phosphate [hydrogenphosphate]: CHEBI:43474; formula HO4P, charge -2; SMILES O=P([O-])([O-])O
- H(+) [hydron]: CHEBI:15378; formula H, charge 1; SMILES [H+]
Reaction SMILES (left to right): [Pb+2].NC1=NC=NC2=C1N=CN2[C@@H]1O[C@H](COP(=O)([O-])OP(=O)([O-])OP(=O)([O-])[O-])[C@@H](O)[C@H]1O.[H]O[H]>>[Pb+2].NC1=NC=NC2=C1N=CN2[C@@H]1O[C@H](COP(=O)([O-])OP(=O)([O-])[O-])[C@@H](O)[C@H]1O.O=P([O-])([O-])O.[H+]
Status: approved, transport across a membrane, chemically balanced.

Enzymes curated in Swiss-Prot (2 proteins, 2 organisms):
- Escherichia coli (strain K12): zntA, Zinc/cadmium/lead-transporting P-type ATPase (P37617; experimental; PMID:10660539, PMID:17326661)
- Shigella sonnei (strain Ss046): zntA, Zinc/cadmium/lead-transporting P-type ATPase (Q3YW59; by similarity)

Literature: PMID:17326661, PMID:10660539, PMID:9830000, PMID:9364914

These participants make up RHEA:52580: Pb(2+)(in) + ATP + H2O = Pb(2+)(out) + ADP + phosphate + H(+)
